Study the Mechanism of Gualou Niubang Decoction in Treating Plasma Cell Mastitis Based on Network Pharmacology and Molecular Docking
Study the Mechanism of Gualou Niubang Decoction in Treating Plasma Cell Mastitis Based on Network Pharmacology and Molecular Docking. Zhaojing Wu, et al. Biomed Res Int. 2022;2022:5780936. PMC9217541, F7

The top 15 signaling pathways and enrichment genes (the inner two rings are the signal pathway, the outermost ring is the gene enriched in the pathway, and the darker the color, the more obvious the enrichment).

Automatic matches of the figure's words to Homo sapiens gene names (unchecked): HLA-DRB1, PGR, MVP, TCF7, IRF1, COL3A1, SELE, PPARG
Automatic matches of the figure's words to Mus musculus gene names (unchecked): Pgr, Mvp, Tcf7, Irf1, Col3a1, Sele, Pparg
